Differential miRNA expression profiling of highly pathogenic avian influenza virus H5N1 infected chicken lungs reveals critical microRNAs, biological pathways and genes involved in the molecular pathogenesis
Differential miRNA expression profiling of highly pathogenic avian influenza virus H5N1 infected chicken lungs reveals critical microRNAs, biological pathways and genes involved in the molecular pathogenesis. Anamika Mishra, et al. Virol Sin. 2022 Jun;37(3):465-468. PMC9243614, F3

The functional protein association network analysis using STRING v.11 for gga-miR-1793 and gga-let-7b. A The protein-protein interaction analysis for targets of gga-miR-1793. INTERPRO protein domain death like domain superfamily (IPR011029), death domain (IPR000488) and SMART protein domain death domain, found in proteins involved in cell death (SM00005) with genes NFKB1, NFKBIA, IKBKB, IL1B, CHUK and REL were observed to be involved. B The protein-protein interaction analysis for targets pf gga-let-7b showed mTOR signaling pathway (KEGG: gga04150) and p53 signaling pathway (KEGG: gga04115) with genes IGF1, IGFBP1, IGFBP3, IGFBP4, IGFBP5, and IGF1R to be involved.

Text mining of the figure suggests these Homo sapiens genes: REL, NFKB1, IGFBP1, CHUK, IGFBP4, IGFBP3, NFKBIA, IGF1, IL1B, IKBKB, IGFBP5, IGF1R
